Causal activity model. Organism: Danio rerio.

1. activity of adgrv1 [PMID 37371069]
   is causally upstream of or within visual perception [PMID 37371069]

Gene products: adgrv1

Model: Visual perception enabled by adgrv1 Drer